Automatic matches of the figure's words to Homo sapiens gene names (unchecked): MAP2K2, ARRDC3, CP, HES1, EGR2, EGR3, GPT2, ADORA2B

Caption: (b) FC are expressed in comparison with negative control (DMEM treatment), ns means that gene was not statistically significantly regulated by the treatment. Up-regulated genes are represented in grey shade except DKK1, which is down-regulated. (c) The networks included genes involved in neurological disease, cell cycle and cell development or Energy production, Lipid metabolism and small molecule biochemistry presented a score of 41 and 28 respectively (few genes are deleted to network for better view). The network displayed graphically as nodes (gene/gene products) and edges (the biological relationship between nodes). The node grey intensity indicates the expression of genes: black and bold: up-regulated, grey: down-regulated in intestinal tissues. The shapes of nodes indicate the functional class of the gene product. The log fold change values are indicated under each node. PPAR signalling canonical pathway was added. CP mean canonical pathway. (d) RT-qPCR data are normalized using geometrical mean of β-Actin and Gapdh as control genes.
Paper: Lactobacillus rhamnosus CNCMI-4317 Modulates Fiaf/Angptl4 in Intestinal Epithelial Cells and Circulating Level in Mice. Elsa Jacouton, et al. PLoS One. 2015;10(10):e0138880. PMC4595210, F4
Pathway figure: Lactobacillus rhamnosus CNCMI-4317 Modulates Fiaf/Angptl4 in Intestinal Epithelial Cells and Circulating Level in Mice
